A pathway in Homo sapiens.

How the pathway is wired:
- cell -> [Immune reponse to SARS-CoV-2] (PMID 32469225)
- [Immune reponse to SARS-CoV-2] modifies [Cytokine storm] (PMID 32469225)
- [Cytokine storm] modifies Arachidonoyl-CoA (PMID 1608291)
- Arachidonoyl-CoA -> [Omega-3 / omega-6 fatty acid synthesis] (PMID 20923771)
- Arachidonoyl-CoA => Arachidonic acid (PMID 20923771)
- [Omega-3 / omega-6 fatty acid synthesis] -> Omega-3 (PMID 33571544)
- [Omega-3 / omega-6 fatty acid synthesis] binds Omega-6 (PMID 33571544)
- Omega-3 -| [Viral binding to ACE2] (PMID 33571544, 33505321)
- Omega-6 -| [Viral binding to ACE2] (PMID 33571544, 33377319)
- Arachidonic acid modifies [Cytokine storm] (PMID 33571544)
- surface glycoprotein S -> ACE2 (PMID 33170317)
- ACE2 => Virus in host cell
- Virus in host cell -> Mitogen-activated protein kinase (PMID 32422320)
- Mitogen-activated protein kinase -> Cytosolic phospholipase A2 (cPLA2) (PMID 29167338)
- Glycerophospholipids => (LysoPC16:0, LysPE 16:0)
- Glycerophospholipids => linoleic acid + palmitic acid + oleic acid + stearic acid (catalysed by Cytosolic phospholipase A2 (cPLA2))
- linoleic acid -| [Viral binding to ACE2] (PMID 33664446)
- linoleic acid => CoA(18:2(9Z,12Z)) (catalysed by Linoleoyl-CoA desaturase)
- CoA(18:2(9Z,12Z)) => CoA(18:3(6Z,9Z,12Z)) (catalysed by FADS2; PMID 20923771)
- CoA(18:3(6Z,9Z,12Z)) => CoA(20:3(8Z,11Z,14Z)) (catalysed by (ELOVL2, ELOVL5); PMID 20923771)
- CoA(18:3(6Z,9Z,12Z)) => gamma-linolenic acid (catalysed by ACOT2; PMID 20923771)
- CoA(20:3(8Z,11Z,14Z)) => Arachidonoyl-CoA (catalysed by FADS1; PMID 20923771)
- CoA(20:3(8Z,11Z,14Z)) => bishomo-gamma-linolenic acid (PMID 20923771)
- stearic acid modifies [Cytokine storm] (PMID 26271607)
- palmitic acid binds [Cytokine storm] (PMID 33664446)
- oleic acid modifies [Cytokine storm] (PMID 34281182)

Also drawn, without a connecting line: SARS-CoV-2 RNA:nucleocapsid protein N complex; envelope protein E; membrane glycoprotein M; surface glycoprotein S

Members (10): ACE2, FADS2, S, M, N, E, ACOT2, ELOVL2, ELOVL5, FADS1

Compounds: Omega-6, palmitic acid, Arachidonic acid, linoleic acid, LysoPC16:0, stearic acid, LysPE 16:0, bishomo-gamma-linolenic acid, oleic acid, Glycerophospholipids, Omega-3, gamma-linolenic acid, CoA(18:2(9Z,12Z)), CoA(18:3(6Z,9Z,12Z)), CoA(20:3(8Z,11Z,14Z)), Arachidonoyl-CoA

This is the pathway: Linoleic acid metabolism affected by SARS-CoV-2
Organism: Homo sapiens. WikiPathways WP4853.
Classified as: Coronavirus infectious disease; linoleic acid metabolic pathway; lipid metabolic pathway; severe acute respiratory syndrome

Lipid metabolism alternations that are related to infection by corona viruses. The information comes from the Yan et al. in 2019 in the bibliography, particularly Figure 5. That paper uses the HCoV-229E virus as a model. Note that that is different from the virus that causes the 2020 pandemic SARS-CoV-2. Fig 5 is in turn taken from https://www.kegg.jp/kegg-bin/show_pathway?map00591, which is a very simplified pathway, omitting several steps.
The paper mentions that after virus infection many of the metabolites in his figure are increased in concentration. Interestingly, exogenous supplement of LA or AA in HCoV-229E-infected cells significantly suppressed HCoV-229E virus replication and this also happened in MERS-CoV.

Linked pathways: Viral binding to ACE2; Immune reponse to SARS-CoV-2; SARS-CoV-2 and COVID-19 pathway molecular mechanism; Cytokine storm; Omega-3 / omega-6 fatty acid synthesis
Diagram labels: SARS-CoV-2 virion
Notes on components:
- Arachidonoyl-CoA: aka CoA(20:4)
Literature for components:
- surface glycoprotein S: PMID 32159237, 32155444
- membrane glycoprotein M: PMID 32159237
- nucleocapsid protein N: PMID 32159237
- envelope protein E: PMID 32159237
References:
- Grimes JM et al. (2020) p38 MAPK inhibition: A promising therapeutic approach for COVID-19. J Mol Cell Cardiol. PMID 32422320
- Müller C et al. (2018) Inhibition of Cytosolic Phospholipase A2α Impairs an Early Step of Coronavirus Replication in Cell Culture. J Virol. PMID 29167338
- Walls AC et al. (2020) Structure, Function, and Antigenicity of the SARS-CoV-2 Spike Glycoprotein. Cell. PMID 32155444
- Nakazato Y et al. (1992) IL-1 alpha increases arachidonyl-CoA: lysophospholipid acyltransferase activity and stimulates [3H]arachidonate incorporation into phospholipids in rat mesangial cells. Life Sci. PMID 1608291
- Arnardottir H et al. (2020) Stimulating the Resolution of Inflammation Through Omega-3 Polyunsaturated Fatty Acids in COVID-19: Rationale for theCOVID-Omega-FTrial. Front Physiol. PMID 33505321
- Kandeel M et al. (2020) From SARS and MERS CoVs to SARS-CoV-2: moving toward more biased codon usage in viral structural and non-structural genes. J Med Virol. PMID 32159237
- Yan B et al. (2019) Characterization of the Lipidomic Profile of Human Coronavirus-Infected Cells: Implications for Lipid Metabolism Remodeling upon Coronavirus Replication. Viruses. PMID 30654597
- Goc A et al. (2021) Polyunsaturated ω-3 fatty acids inhibit ACE2-controlled SARS-CoV-2 binding and cellular entry. Sci Rep. PMID 33664446
- Sigrist CJ et al. (2020) A potential role for integrins in host cell entry by SARS-CoV-2. Antiviral Res. PMID 32130973
- Dennis EA et al. (2010) A mouse macrophage lipidome. J Biol Chem. PMID 20923771
- Miao H et al. (2015) Stearic acid induces proinflammatory cytokine production partly through activation of lactate-HIF1α pathway in chondrocytes. Sci Rep. PMID 26271607
- Joshi C et al. (2021) Molecular Mechanisms of Palmitic Acid Augmentation in COVID-19 Pathologies. Int J Mol Sci. PMID 34281182
- Casari I et al. (2021) Dissecting lipid metabolism alterations in SARS-CoV-2. Prog Lipid Res. PMID 33571544
- Hathaway D et al. (2020) Omega 3 Fatty Acids and COVID-19: A Comprehensive Review. Infect Chemother. PMID 33377319
- Paces J et al. (2020) COVID-19 and the immune system. Physiol Res. PMID 32469225
- Scialo F et al. (2020) ACE2: The Major Cell Entry Receptor for SARS-CoV-2. Lung. PMID 33170317